RPA43 (SGD:S000005867)
Organism: Saccharomyces cerevisiae S288C
Type: Gene Ontology causal activity model

Annotated activities:
- RPA43 acts in nucleolar large rRNA transcription by RNA polymerase I [genetic interaction: PMID 7592632]
- RPA43 acts in transcription by RNA polymerase I [direct assay: PMID 9837969]
Other statements:
- RPA43 (contributes to DNA-directed RNA polymerase activity) [direct assay: PMID 9837969]
- RPA43 (part of RNA polymerase I complex) [direct assay: PMID 11486042]